Adenine nucleotide conversion
KEGG network element N01910, Homo sapiens
Type: Reference

## Definition
ATP -- ENTPD1/3 -> ADP -- ENTPD1/2/3 -> AMP -- NT5E/C -> Adenosine

## Steps
1) ATP is converted or moved to ADP by ENTPD1/3 (ENTPD1, ENTPD3).
2) ADP is converted or moved to AMP by ENTPD1/2/3 (ENTPD1, ENTPD2, ENTPD3).
3) AMP is converted or moved to Adenosine by NT5E/C (NT5E, NT5C).

## Metabolites
ATP (C00002)
ADP (C00008)
AMP (C00020)
Adenosine (C00212)

## Genes
ENTPD1; ectonucleoside triphosphate diphosphohydrolase 1 (GeneID 953)
ENTPD3; ectonucleoside triphosphate diphosphohydrolase 3 (GeneID 956)
ENTPD2; ectonucleoside triphosphate diphosphohydrolase 2 (GeneID 954)
NT5E; 5'-nucleotidase ecto (GeneID 4907)
NT5C; 5', 3'-nucleotidase, cytosolic (GeneID 30833)

## Network maps
Neuroactive ligand signaling (nt06544)

## References
Pedata F et al. Purinergic signalling in brain ischemia. Neuropharmacology 104:105-30 (2016) doi:10.1016/j.neuropharm.2015.11.007
Fields RD and Burnstock G. Purinergic signalling in neuron-glia interactions. Nat Rev Neurosci 7:423-36 (2006) doi:10.1038/nrn1928
Trapero C and Martin-Satue M. Purinergic Signaling in Endometriosis-Associated Pain. Int J Mol Sci 21:ijms21228512 (2020) doi:10.3390/ijms21228512
Fischer W and Krugel U. P2Y receptors: focus on structural, pharmacological and functional aspects in the brain. Curr Med Chem 14:2429-55 (2007) doi:10.2174/092986707782023695
